Reaction: torasemide [side 1] = torasemide [side 2]
Mass and charge balanced. Transport between compartments.
Compounds:
- torasemide (MNXM87473; chebi:9637), C16H20N4O3S, charge 0, SMILES CC1=CC=CC(NC2=C(S(=O)(=O)NC(=O)NC(C)C)C=NC=C2)=C1

The same reaction in each source database:
- BiGG: Torasemide [model boundary] = Torasemide [extracellular]
- BiGG: Torasemide [endoplasmic reticulum] = Torasemide [cytosol]
- BiGG: Torasemide [cytosol] = Torasemide [extracellular]
- VMH: Torasemide [cytosol] => Torasemide [endoplasmic reticulum]
- VMH: Torasemide [extracellular] => Torasemide [cytosol]

Names: Exchange reaction for torasemide in intestinal lumen; Uptake of torasemide into enterocytes via diffusion

Source identifiers: BiGG EX_tmd_e, BiGG TMDitr, BiGG TMDtd, VMH TMDitr, VMH TMDtd
MetaNetX MNXR157156
